Caption: Glycolysis pathway. Glucose is converted to pyruvate through sequential enzymatic reactions occurring in the cytosol. Intermediates of this process can be further metabolised to yield precursors for synthesis of nucleic acids, lipids and amino acids, which are critically required for T‐cell clonal expansion. Pyruvate can be either oxidized in the mitochondria to drive the tricarboxylic acid (TCA) cycle; oxidative phosphorylation (OXPHOS) and ATP generation, or reduced to lactate and excreted. The latter is favoured in proliferating T cells to maintain high rates of glycolysis and precursor molecule generation.
Paper: T‐cell metabolism governing activation, proliferation and differentiation; a modular view. Sarah Dimeloe, et al. Immunology. 2017 Jan;150(1):35-44. PMC5341500, Figure 1
Pathway figure: Glycolysis pathway
